Recon3D: Arginine and proline metabolism
Organism: Homo sapiens
51 reactions and 37 genes.

1. Adenosylmethionine Decarboxylase (ADMDC), EC 4.1.1.50
   H+ + S-Adenosyl-L-Methionine => CO2 + S-Adenosylmethioninamine  (cytosol)
   Genes: AMD1
   Evidence: PMID 2460457

2. Arginine Decarboxylase, Mitochondrial (ARGDCm), EC 4.1.1.19
   H+ + L-Arginine => CO2 + Agmatine  (mitochondrion)
   Genes: AZIN2
   Evidence: PMID 14752610

3. Agmatinase, Mitochondrial (AGMTm), EC 3.5.3.11
   H2O + Agmatine => Putrescine + Urea  (mitochondrion)
   Genes: AGMAT
   Evidence: PMID 11804860, 11914032, 15028567, 15465778

4. D-Arginine Oxidase, Perixosomal (DARGOp), EC 1.4.3.3
   Oxygen + H2O + D-Arginine => Hydrogen Peroxide + Ammonium + 5-Guanidino-2-Oxopentanoic Acid  (peroxisome)
   Genes: DAO
   Evidence: PMID 8103425, 9153402

5. D-Ornithine Oxidase, Perixosomal (DORNOp), EC 1.4.3.3
   Oxygen + H2O + D-Ornithine => Hydrogen Peroxide + Ammonium + 5-Amino-2-Oxopentanoic Acid  (peroxisome)
   Genes: DAO
   Evidence: PMID 8103425, 9153402

6. D-Proline Oxidase, Perixosomal (DPROOp), EC 1.4.3.3
   Oxygen + D-Proline => H+ + Hydrogen Peroxide + 1-Pyrroline-2-Carboxylate  (peroxisome)
   Genes: DAO
   Evidence: PMID 16141519
   Note: MM. rat brain activity, presumed to be in mammalians

7. L-Glutamate 5-Semialdehyde Dehydratase, Reversible, Mitochondrial (G5SADrm), EC 2.4.1.38
   L-Glutamate 5-Semialdehyde <=> H2O + H+ + 1-Pyrroline-5-Carboxylate  (mitochondrion)
   Note: spontaneous reaction NCD

8. Pyrroline-5-Carboxylate Reductase, Mitochondrial (P5CRm), EC 1.5.1.2
   2 H+ + NADPH + 1-Pyrroline-5-Carboxylate => NADP+ + L-Proline  (mitochondrion)
   Genes: PYCR1 or PYCR1

9. Proline Oxidase (NAD), Mitochondrial (PRO1xm), EC 1.5.1.2, 1.5.99.8
   NAD+ + L-Proline => 2 H+ + NADH + 1-Pyrroline-5-Carboxylate  (mitochondrion)
   Genes: PRODH
   Evidence: PMID 10192398

10. Pyrroline-5-Carboxylate Reductase, Mitochondrial (P5CRxm), EC 1.5.1.2
   2 H+ + NADH + 1-Pyrroline-5-Carboxylate => NAD+ + L-Proline  (mitochondrion)
   Genes: PYCR1 or PYCR1
   Note: PRO1x is irreversible in the other direction

11. Proline Dehydrogenase, Mitochondrial (PROD2m), EC 1.5.99.8
   FAD + L-Proline => H+ + FADH2 + 1-Pyrroline-5-Carboxylate  (mitochondrion)
   Genes: PRODH
   Evidence: PMID 10192398

12. L-Proline, 2-Oxoglutarate:Oxygen Oxidoreductase (4-Hydroxylating) (HMR_4777), EC 1.14.11.2
   Oxygen + 2-Oxoglutarate + L-Proline => CO2 + Succinate + Trans-4-Hydroxy-L-Proline  (mitochondrion)
   Genes: P4HA2 or P4HA1 or P4HA3

13. Trans-4-Hydroxy-L-Proline:NAD+ 5-Oxidoreductase (r0616), EC 1.5.1.2
   NAD+ + Trans-4-Hydroxy-L-Proline <=> 2 H+ + NADH + L-1-Pyrroline-3-Hydroxy-5-Carboxylate  (mitochondrion)
   Genes: PYCR2 or PYCR1
   Evidence: PMID 12514185, 3768405, 6250440, 675382

14. L-1-Pyrroline-3-Hydroxy-5-Carboxylate Dehydrogenase (PHCDm), EC 1.5.1.12
   2 H2O + NAD+ + L-1-Pyrroline-3-Hydroxy-5-Carboxylate => H+ + NADH + Erythro-4-Hydroxy-L-Glutamate  (mitochondrion)
   Genes: ALDH4A1 or ALDH4A1
   Evidence: PMID 12660328, 15849464, 500817

15. L-Erythro-4-Hydroxyglutamate:2-Oxoglutarate Aminotransferase 2, Mitochondrial (EHGLAT2m), EC 2.6.1.21
   Erythro-4-Hydroxy-L-Glutamate + Oxaloacetate => L-Aspartate + 4-Hydroxy-2-Oxoglutarate  (mitochondrion)
   Genes: GOT2
   Evidence: PMID 12660328, 15849464
   Note: NCD SAB oaa -> asp-L

16. 2-Dehydro-3-Deoxy-Phosphogluconate Aldolase, Mitochondrial (DDPGAm), EC 4.1.2.14
   4-Hydroxy-2-Oxoglutarate <=> Pyruvate + Glyoxylate  (mitochondrion)
   Evidence: PMID 12660328, 14193832, 15849464, 9783918
   Note: IT rxn is done by 4.1.2.14 and 4.1.3.16 mitochondrial isozyme - NCD

17. L-Erythro-4-Hydroxyglutamate:2-Oxoglutarate Aminotransferase, Mitochondrial (EHGLATm), EC 2.6.1.1
   2-Oxoglutarate + Erythro-4-Hydroxy-L-Glutamate => L-Glutamate + 4-Hydroxy-2-Oxoglutarate  (mitochondrion)
   Genes: GOT2
   Evidence: PMID 15849464

18. L-1-Pyrroline-3-Hydroxy-5-Carboxylate:NADP+ Oxidoreductase (r0686), EC 1.2.1.88
   2 H2O + NADP+ + L-1-Pyrroline-3-Hydroxy-5-Carboxylate <=> H+ + NADPH + Erythro-4-Hydroxy-L-Glutamate  (mitochondrion)
   Genes: ALDH4A1
   Evidence: PMID 1286669, 2211729

19. L-1-Pyrroline-3-Hydroxy-5-Carboxylate Spontaneous Conversion to L-4-Hydroxyglutamate Semialdehyde, Mitochondrial (PHCHGSm), EC 5.3.1.9
   H2O + H+ + L-1-Pyrroline-3-Hydroxy-5-Carboxylate <=> L-4-Hydroxyglutamic Semialdehyde  (mitochondrion)
   Evidence: PMID 12660328, 15849464
   Note: taken from KEGG map. No enzyme assigned, so assumed this is a non-enzymatic reaction. NCD

20. L-4-Hydroxyglutamate Semialdehyde Dehydrogenase, Mitochondrial (4HGLSDm), EC 1.2.1, 1.2.1.88
   H2O + NAD+ + L-4-Hydroxyglutamic Semialdehyde => 2 H+ + NADH + Erythro-4-Hydroxy-L-Glutamate  (mitochondrion)
   Genes: ALDH4A1 or ALDH4A1
   Evidence: PMID 15849464

21. Trans-4-Hydroxy-L-Proline:NADP+ 5-Oxidoreductase (r0618), EC 1.5.1.2
   NADP+ + Trans-4-Hydroxy-L-Proline => 2 H+ + NADPH + L-1-Pyrroline-3-Hydroxy-5-Carboxylate  (mitochondrion)
   Genes: PYCR2 or PYCR1
   Evidence: PMID 12514185, 3768405, 6250440, 675382

22. HMR 4783 (HMR_4783), EC 1.5.99.-
   Oxygen + H+ + Trans-4-Hydroxy-L-Proline => 2 H2O + L-1-Pyrroline-3-Hydroxy-5-Carboxylate  (mitochondrion)

23. 5'-Methylthioadenosine Phosphorylase (MTAP), EC 2.4.2.28
   Orthophosphate + 5-Methylthioadenosine => Adenine + 5-Methylthio-5-Deoxy-D-Ribose 1-Phosphate  (cytosol)
   Genes: MTAP
   Evidence: PMID 16000004, 2543672, 3091600

24. 5-Methylthioribose-1-Phosphate Isomerase (MTRI), EC 5.3.1.23
   5-Methylthio-5-Deoxy-D-Ribose 1-Phosphate <=> 5-Methylthio-5-Deoxy-D-Ribulose 1-Phosphate  (cytosol)
   Evidence: PMID 2543672

25. 5-Methylthio-5-Deoxy-D-Ribulose 1-Phosphate Dehydratase (MDRPD), EC 4.2.1.109
   5-Methylthio-5-Deoxy-D-Ribulose 1-Phosphate => H2O + 2,3-Diketo-5-Methylthio-1-Phosphopentane  (cytosol)
   Evidence: PMID 2543672
   Note: JLR- Based on reaction given for B. subtilis (Sekowska A and A. Danchin paper(2002) )

26. 2, 3-Diketo-5-Methylthio-1-Phosphopentane Degradation Reaction (DKMPPD)
   H2O + Oxygen + 2,3-Diketo-5-Methylthio-1-Phosphopentane => 2 H+ + Orthophosphate + Formate + 2-Keto-4-Methylthiobutyrate  (cytosol)
   Evidence: PMID 2543672
   Note: JLR- based on B. subtilis and K. pneumoniae reactions (not sure about the h2o and h)

27. 2-Keto-4-Methylthiobutyrate Transamination (UNK2)
   2 H+ + L-Glutamine + 2-Keto-4-Methylthiobutyrate => L-Glutamate + L-Methionine  (cytosol)

28. N4-Acetylaminobutanal:NAD+ Oxidoreductase, Mitochondrial (NABTNOm), EC 1.2.1.3
   H2O + NAD+ + 4-Acetamidobutanal => 2 H+ + NADH + 4-Acetamidobutanoate  (mitochondrion)
   Genes: ALDH2 or ALDH4A1 or ALDH1B1

29. Nitric Oxide Synthase (Intermediate Forming) (NOS1), EC 1.14.13.39
   Oxygen + H+ + NADPH + L-Arginine => H2O + NADP+ + N-(Omega)-Hydroxyarginine  (cytosol)
   Genes: NOS3 or NOS2P2 or NOS1 or NOS2 or NOS2 or NOS2P1
   Evidence: PMID 7545544, 7558036

30. Nitric Oxide Synthase (No Forming) (NOS2), EC 1.14.13.39
   Oxygen + NADPH + N-(Omega)-Hydroxyarginine => H2O + H+ + NADP+ + L-Citrulline + Nitric Oxide  (cytosol)
   Genes: NOS3 or NOS2P2 or NOS1 or NOS2 or NOS2 or NOS2P1
   Evidence: PMID 7545544, 7558036

31. N- (Omega)-Hydroxyarginine, NADPH:Oxygen Oxidoreductase (Nitric-Oxide-Forming) (r0024), EC 1.14.13.39
   2 Oxygen + NADPH + 2 N-(Omega)-Hydroxyarginine => 2 H2O + H+ + NADP+ + 2 L-Citrulline + 2 Nitric Oxide  (cytosol)
   Genes: NOS2 or NOS1 or NOS3
   Evidence: PMID 11125020, 7515853

32. L-Proline, 2-Oxoglutarate:Oxygen Oxidoreductase (4-Hydroxylating), Endoplasmatic Reticulum (PROAKGOX1r), EC 1.14.11.2
   Oxygen + 2-Oxoglutarate + L-Proline => CO2 + Succinate + Trans-4-Hydroxy-L-Proline  (endoplasmic reticulum)
   Genes: (P4HA1 and P4HB) or (P4HA2 and P4HB)
   Evidence: PMID 12714038, 2543975, 3034602

33. Putrescine:Oxygen Oxidoreductase (Deaminating) (PTRCOX1), EC 1.4.3.6
   H2O + Oxygen + Putrescine => Hydrogen Peroxide + Ammonium + 4-Aminobutanal  (cytosol)
   Genes: AOC1 or AOC2 or AOC3 or AOC2
   Evidence: PMID 9119395

34. L-Arginine, NADPH:Oxygen Oxidoreductase (Nitric-Oxide-Forming) (r0145), EC 1.14.13.39
   2 Oxygen + 2 NADPH + L-Arginine => 2 H2O + 2 NADP+ + L-Citrulline + Nitric Oxide  (cytosol)
   Genes: NOS2 or NOS1 or NOS3
   Evidence: PMID 11125020, 7515853

35. L-Erythro-4-Hydroxyglutamate:2-Oxoglutarate Aminotransferase (EHGLAT), EC 2.6.1.1
   2-Oxoglutarate + Erythro-4-Hydroxy-L-Glutamate => L-Glutamate + 4-Hydroxy-2-Oxoglutarate  (cytosol)
   Genes: GOT1
   Evidence: PMID 13948827
   Note: NCD. measured in rat liver and activity is presumed to be in mammalians; substrate erythro-4-hydroxyglutamate is found in humans

36. Arginine Deiminase (HMR_3832), EC 3.5.3.6
   H2O + L-Arginine => Ammonium + L-Citrulline  (cytosol)

37. L-Ornithine Carboxy-Lyase (Putrescine-Forming) (HMR_4422), EC 4.1.1.17
   H+ + Ornithine => Putrescine + CO2  (extracellular space)
   Genes: ODC1
   Evidence: PMID 10623504, 15670771, 6853503, 8608396

38. Diamine N-Acetyltransferase (HMR_6929), EC 2.3.1.57
   H+ + CoA + N(1)-Acetylspermine <=> Acetyl Coenzyme A + Spermine  (cytosol)
   Genes: SAT1 or SAT2
   Evidence: PMID 10978316

39. Putrescine Acetyltransferase (PTRCAT1), EC 2.3.1.57
   Acetyl Coenzyme A + Putrescine => H+ + CoA + N-Acetylputrescine  (cytosol)
   Genes: SAT1 or SAT2
   Evidence: PMID 12803540

40. N-Acetylputrescine: Oxygen Oxireductase (Deaminating) (APRTO2), EC 1.4.3.4
   H2O + Oxygen + N-Acetylputrescine => Hydrogen Peroxide + Ammonium + 4-Acetamidobutanal  (cytosol)
   Genes: MAOA or MAOB
   Evidence: PMID 4156831

41. N4-Acetylaminobutanal:NAD+ Oxidoreductase (NABTNO), EC 1.2.1.36
   H2O + NAD+ + 4-Acetamidobutanal => 2 H+ + NADH + 4-Acetamidobutanoate  (cytosol)
   Genes: ALDH1A2 or ALDH7A1 or ALDH1A1 or ALDH3A2 or ALDH1A2 or ALDH9A1 or ALDH1A2

42. Diamine N-Acetyltransferase (HMR_6939), EC 2.3.1.57
   H+ + CoA + N(1)-Acetylspermidine <=> Acetyl Coenzyme A + Spermidine  (peroxisome)
   Genes: SAT1 or SAT2
   Evidence: PMID 10978316

43. HMR_6957, EC 1.1.1.34
   H+ + CoA + N(1),N(12)-Diacetylspermine <=> Acetyl Coenzyme A + N(1)-Acetylspermine  (peroxisome)

44. D-Amino-Acid Oxidase (HMR_8608), EC 1.4.3.3
   Oxygen + D-Proline => Hydrogen Peroxide + H+ + 1-Pyrroline-2-Carboxylate  (cytosol)
   Genes: DAO

45. Putrescine Aminotransferase (HMR_6955), EC 2.6.1.82
   H2O + 1-Pyrroline <=> 4-Aminobutanal  (mitochondrion)
   Evidence: PMID 7040832, 10047787

46. Trans-4-Hydroxy-L-Proline:NAD+ 5-Oxidoreductase (r0615), EC 1.5.1.2
   NAD+ + Trans-4-Hydroxy-L-Proline <=> 2 H+ + NADH + L-1-Pyrroline-3-Hydroxy-5-Carboxylate  (cytosol)
   Genes: PYCR2 or PYCR1
   Evidence: PMID 12514185, 3768405, 6250440, 675382

47. Trans-4-Hydroxy-L-Proline:NADP+ 5-Oxidoreductase (r0617), EC 1.5.1.2
   NADP+ + Trans-4-Hydroxy-L-Proline <=> 2 H+ + NADPH + L-1-Pyrroline-3-Hydroxy-5-Carboxylate  (cytosol)
   Genes: PYCR2 or PYCR1
   Evidence: PMID 12514185, 3768405, 6250440, 675382

48. Pyrroline-5-Carboxylate Reductase (P5CR), EC 1.5.1.2
   2 H+ + NADPH + 1-Pyrroline-5-Carboxylate => NADP+ + L-Proline  (cytosol)
   Genes: PYCR2 or PYCR3 or PYCR1
   Evidence: PMID 11458019

49. Proline Dehydrogenase (PROD2), EC 1.5.99.8
   FAD + L-Proline => H+ + FADH2 + 1-Pyrroline-5-Carboxylate  (cytosol)
   Genes: PRODH2
   Evidence: PMID 10192398

50. L-Proline, 2-Oxoglutarate:Oxygen Oxidoreductase (4-Hydroxylating) (HMR_4776), EC 1.14.11.2
   Oxygen + 2-Oxoglutarate + L-Proline => CO2 + Succinate + Trans-4-Hydroxy-L-Proline  (cytosol)
   Genes: P4HA2 or P4HA1 or P4HA3

51. HMR 4782 (HMR_4782), EC 1.5.99.-
   Oxygen + H+ + Trans-4-Hydroxy-L-Proline => 2 H2O + L-1-Pyrroline-3-Hydroxy-5-Carboxylate  (cytosol)

Genes: ALDH4A1, AMD1, AGMAT, MAOA, MAOB, AZIN2, DAO, GOT2, MTAP, ALDH1A2, ALDH7A1, ALDH1A1, ALDH3A2, ALDH9A1, ALDH2, ALDH1B1, NOS3, NOS2P2, NOS1, NOS2, NOS2P1, PYCR1, PRODH, P4HA1, P4HB, P4HA2, SAT1, SAT2, AOC1, AOC2, AOC3, PYCR2, PYCR3, GOT1, PRODH2, ODC1, P4HA3